Organism: Geobacillus kaustophilus (strain HTA426)

Sub-pathway: protein N(6)-(lipoyl)lysine from octanoyl-[acyl-carrier-protein]
Member: Lipoyl synthase, gene lipA (GK2974), UniProt Q5KVM7, EC 2.8.1.8
  [[Fe-S] cluster scaffold protein carrying a second [4Fe-4S](2+) cluster] + N(6)-octanoyl-L-lysyl-[protein] + 2 oxidized [2Fe-2S]-[ferredoxin] + 2 S-adenosyl-L-methionine + 4 H(+) = [[Fe-S] cluster scaffold protein] + N(6)-[(R)-dihydrolipoyl]-L-lysyl-[protein] + 4 Fe(3+) + 2 hydrogen sulfide + 2 5'-deoxyadenosine + 2 L-methionine + 2 reduced [2Fe-2S]-[ferredoxin] [RHEA:16585]
  Cofactors: [4Fe-4S] cluster
  Location: Cytoplasm
  Function: Catalyzes the radical-mediated insertion of two sulfur atoms into the C-6 and C-8 positions of the octanoyl moiety bound to the lipoyl domains of lipoate-dependent enzymes, thereby converting the octanoylated domains into lipoylated derivatives.
  Evidence for the pathway: by sequence model
Member: Octanoyl-[GcvH]:protein N-octanoyltransferase, gene lipL (GK3414), UniProt Q5KUD7, EC 2.3.1.204
  N(6)-octanoyl-L-lysyl-[glycine-cleavage complex H protein] + L-lysyl-[lipoyl-carrier protein] = N(6)-octanoyl-L-lysyl-[lipoyl-carrier protein] + L-lysyl-[glycine-cleavage complex H protein] [RHEA:20213]
  Function: Catalyzes the amidotransfer (transamidation) of the octanoyl moiety from octanoyl-GcvH to the lipoyl domain of the E2 subunit of lipoate-dependent enzymes.
  Evidence for the pathway: by sequence model
Member: Octanoyltransferase LipM, gene lipM (GK2420), UniProt Q5KX81, EC 2.3.1.181
  octanoyl-[ACP] + L-lysyl-[protein] = N(6)-octanoyl-L-lysyl-[protein] + holo-[ACP] + H(+) [RHEA:17665]
  Function: Catalyzes the transfer of endogenously produced octanoic acid from octanoyl-acyl-carrier-protein onto the lipoyl domain of GcvH, an intermediate carrier during protein lipoylation.
  Evidence for the pathway: by sequence model

Pathway: protein lipoylation via endogenous pathway (protein modification) in Geobacillus kaustophilus (strain HTA426).
